# LV-SMENP Vaccine Drug Metabolism (SMP0129992)

Organism: Homo sapiens
Category: Metabolic

## Compounds and other labels in the diagram
Amino acids; Protein